Organism: Homo sapiens

Ligands in cell-cell communication lists:
- CALM1 (Calmodulin-1): listed by CellTalkDB, Guide to Pharmacology (via LIANA), LIANA consensus, LRdb, NicheNet v1, NicheNet v2, OmniPath ligrecextra, iTALK; stimulation; PMID 8557689, 15082510
- CALM3 (Calmodulin-3): listed by CellTalkDB, Guide to Pharmacology (via LIANA), LIANA consensus, LRdb, NicheNet v1, NicheNet v2, OmniPath ligrecextra, iTALK; stimulation; PMID 32196115, 15082510
- CALM2 (Calmodulin-2): listed by CellTalkDB, Guide to Pharmacology (via LIANA), LRdb, NicheNet v1, NicheNet v2, OmniPath ligrecextra, iTALK; stimulation; PMID 32196115, 15082510

Receptor: PDE1C
Protein name: Dual specificity calcium/calmodulin-dependent 3',5'-cyclic nucleotide phosphodiesterase 1C